NF023
Danio rerio, Comparative Toxicogenomics Database, MeSH C105374

Effects on cell and tissue processes:
- [Cadmium Chloride results in increased abundance of Cadmium] promotes the reaction [NF023 results in decreased otolith development], in Embryo, Nonmammalian, Saccule and Utricle (PMID 37060951)
- NF023 results in decreased otolith development, in Embryo, Nonmammalian, Saccule and Utricle (PMID 37060951)
